Organism: Ehrlichia ruminantium (strain Welgevonden)

Sub-pathway: GMP from XMP (L-Gln route)
Step 1 of 1: GMP synthase [glutamine-hydrolyzing], gene guaA (Erum0740), UniProt Q5HCA2, EC 6.3.5.2
  XMP + L-glutamine + ATP + H2O = GMP + L-glutamate + AMP + diphosphate + 2 H(+) [RHEA:11680]
  Function: Catalyzes the synthesis of GMP from XMP.
  Evidence for the pathway: by sequence model

Pathway: GMP biosynthesis (purine metabolism) in Ehrlichia ruminantium (strain Welgevonden).
